Organism: Escherichia coli (strain K12)

Member: Protein HemY, gene hemY (b3802), UniProt P0ACB7
  Location: Cell inner membrane; Multi-pass membrane protein
  Function: Involved in a late step of protoheme IX synthesis.

Sub-pathway: protoheme from protoporphyrin-IX
Step 1 of 1: Ferrochelatase, gene hemH (b0475), UniProt P23871, EC 4.98.1.1
  heme b + 2 H(+) = protoporphyrin IX + Fe(2+) [RHEA:22584]
  Location: Cytoplasm
  Function: Catalyzes the ferrous insertion into protoporphyrin IX.
  Evidence for the pathway: by sequence model

Pathway: protoheme biosynthesis (porphyrin-containing compound metabolism) in Escherichia coli (strain K12).
